Pathway figure: Mechanistic Advances in Hypoglycemic Effects of Natural Polysaccharides: Multi-Target Regulation of Glycometabolism and Gut Microbiota Crosstalk
Paper: Mechanistic Advances in Hypoglycemic Effects of Natural Polysaccharides: Multi-Target Regulation of Glycometabolism and Gut Microbiota Crosstalk. Liquan Zhou, et al. Molecules. 2025 May;30(9). PMC12073636, F2
Possible Homo sapiens genes, matched automatically to the figure's text: SLC2A4, IARS1, IRS1, IRS2, IRS4, MAPK8, MAPK9, MAPK10, NPS, PRKAA1, PRKAA2, PRKAB1, PRKAB2, PRKAG1, PRKAG2, PRKAG3, G6PC1, G6PC2, G6PC3, AKT1, AKT2, AKT3, PIK3CA, PIK3CB, PIK3CD, PIK3CG, PIK3R3, PIK3R4, PIK3R5, PIK3R6, PIK3R1, PIK3R2, GNAS, GNAL, GSK3A, GSK3B, PCK2

Caption: Some mechanisms of NPs regulation of insulin signaling pathway and glucose metabolism
